Transepithelial transport processes and regulatory mechanisms in type A intercalated cells (A-IC) and type B intercalated cells (B-IC)
Collecting Duct Intercalated Cell Function and Regulation. Ankita Roy, et al. Clin J Am Soc Nephrol. 2015 Feb 6;10(2):305-324. PMC4317747, F2

Transepithelial transport processes and regulatory mechanisms in type A intercalated cells (A-IC) and type B intercalated cells (B-IC). This cartoon illustrates the major transport proteins expressed in the three main epithelial cell types present in the collecting duct: the principal cell, which expresses the epithelial sodium channel; the acid-secreting type A-IC; and type B-IC, which secretes bicarbonate while reabsorbing NaCl. In the cortical and outer medullary collecting duct, type A-ICs express H+-ATPase and the H+/K+-ATPase at the apical/luminal membrane, while they express the Cl−/HCO3− exchanger AE1 at their basolateral membrane. The bicarbonate sensor soluble adenylyl cyclase (sAC) and protein kinase A (PKA) play important roles in the regulation of the H+-ATPase (see ). Slc26a11 (A11), an electrogenic Cl− transporter, as well as a Cl−/HCO3− anion exchanger, are also expressed at the apical membrane of the type A-IC. On the other hand, the type B-ICs display an electroneutral NaCl transport/reabsorption pathway at their apical membrane that involves pendrin, a Cl−/HCO3− exchanger, and the Na+-driven Cl−/HCO3− exchanger (NDCBE). The proposed basolateral Na+ extrusion pathway would involve the cotransporter Slc4a9 (AE4). The mechanism of Cl− exit remains to be elucidated. In type B-ICs, reabsorption of NaCl from the lumen is energized by the basolateral H+-ATPase rather than by Na+/K+-ATPase.
